MNXR163106: Transport of TrpValAsp, Extracellular

Reaction: PMF (MNXM01) [side 1] + Tryptophanyl-Valyl-Aspartate (MNXM744954) [side 1] = PMF (MNXM01) [side 2] + Tryptophanyl-Valyl-Aspartate (MNXM744954) [side 2]
Mass and charge balanced. Transport between compartments.
Compounds:
- PMF (MNXM01; mnx:PMF), H, charge 1, SMILES [H+]
- Tryptophanyl-Valyl-Aspartate (MNXM744954; biggM:trpvalasp), C20H25N4O6, charge -1, SMILES CC(C)[C@H](NC(=O)[C@H](N)CC1=CNC2=C1C=CC=C2)C(=O)N[C@H](CC(=O)[O-])C(=O)O

The same reaction in each source database:
- BiGG TRPVALASPt (Transport of TrpValAsp, Extracellular): H+ [cytosol] + Tryptophanyl-Valyl-Aspartate [cytosol] = H+ [extracellular] + Tryptophanyl-Valyl-Aspartate [extracellular]
- VMH TRPVALASPt: h [extracellular] + Tryptophanyl-Valyl-Aspartate [extracellular] => h [cytosol] + Tryptophanyl-Valyl-Aspartate [cytosol]
